Organism: Homo sapiens

Regulation collected from pathway and interaction resources:
MAPK1 (Mitogen-activated protein kinase 1) acts on [this gene product] [BioGRID, HINT, REACH, iPTMnet; PMID 22955283, 33961781, 23466868]
CDK1 (Cyclin-dependent kinase 1) inhibits [this gene product] [HPRD, PhosphoSite, SIGNOR, iPTMnet, phosphoELM; PMID 17389604, 27226629]
ALK (ALK tyrosine kinase receptor) acts on [this gene product] [HPRD, PhosphoPoint, PhosphoSite, iPTMnet, phosphoELM; PMID 12748172]
CCNB1+CDK1 complex inhibits [this gene product] [SIGNOR; PMID 17389604]
CDK2 (Cyclin-dependent kinase 2) inhibits [this gene product] [HPRD, PhosphoSite, SIGNOR, iPTMnet, phosphoELM; PMID 17389604]
Signalling regulators without a cited paper, each acts on [this gene product]: CHEK1 [PhosphoSite, iPTMnet]; MAPK3 [iPTMnet]
Phosphorylation at Thr84 by CHEK1 [PhosphoSite]
Phosphorylation at Tyr105 by ALK [HPRD, KEA, phosphoELM; PMID 12748172]
Phosphorylation at Tyr137 by ALK [HPRD, KEA, phosphoELM; PMID 12748172]
Phosphorylation at Ser394 by CDK2 [HPRD, PhosphoSite, phosphoELM]
Phosphorylation at Ser395 by CDK2 [HPRD, PhosphoSite, SIGNOR, phosphoELM; PMID 17389604]; CDK1 [HPRD, PhosphoSite, SIGNOR, phosphoELM; PMID 17389604]; CCNB1 [SIGNOR; PMID 17389604]
Binding partners, no direction known: SKP1 [HINT, InnateDB; PMID 16009132, 33961781]; TPR [BioGRID, HINT; PMID 36857168, 33961781]

Intercellular roles and location: intracellular

Target: ZC3HC1
Identifier: Q86WB0
Protein name: Zinc finger C3HC-type protein 1